# ANKRD2 (ankyrin repeat domain 2)

Organism: Homo sapiens
Source: PhosphoSitePlus regulatory sites

Modified sites with a known effect (1):
- S99 phosphorylation: QERVRKTsLDLRREI | function: intracellular localization | note: 91% of the pANKRD2 Ser99 was found in the Cyt  fraction | PMID 28615162

Protein type: Contractile
UniProt: Q9GZV1
